HOXA13 (Homo sapiens): relations recorded in Comparative Toxicogenomics Database
This database curates links between chemicals and genes. Its gene-to-gene pairs are inferred by rule, often only because both genes are linked to the same chemical, so the cited papers may not show a direct effect.

HOXA13 has its expression controlled by PTGR1 [PMID 23878198].
HOXA13 is affected by BKM120 [PMID 36139627]; Copper [PMID 20971185]; N(alpha)-methyl-L-tryptophan [PMID 22595364, 31054353]; Resveratrol [PMID 23557933]; S-(1,2-dichlorovinyl)-L-cysteine [PMID 33725128]; aflatoxin B1 [PMID 27153756]; amosite asbestos [PMID 29626692]; aristolochic acid A [PMID 33212167]; benzo[a]pyrene [PMID 22316170, 27901495]; crocidolite asbestos [PMID 29626692]; diazinon [PMID 22964155]; fonofos [PMID 22847954]; hydrogen peroxide [PMID 18951874]; mono(2-ethylhexyl) phthalate [PMID 36695872]; parathion [PMID 22847954]; silicon dioxide [PMID 23806026]; sodium arsenite [PMID 34032870]; sotorasib [PMID 36139627]; terbufos [PMID 22847954]; thapsigargin [PMID 29453283]; trametinib [PMID 36139627]; tunicamycin [PMID 29453283].